Green light signaling mediated by OPN1MW photoreceptor via G-alpha-t (transducin)_Visual perception (Human)
Organism: Homo sapiens
Type: Gene Ontology causal activity model
Gene products: CNGA3, CNGB3, GNAT2, OPN1MW, PDE6C, PDE6H

Activities in causal order:
1. intracellularly cGMP-activated cation channel activity, enabled by intracellular cyclic nucleotide activated cation channel complex (made of CNGA3, CNGB3) [PMID 12815043]
   calcium(2+) (located in extracellular region) + sodium(1+) (located in extracellular region) => calcium(2+) (located in cytoplasmic side of plasma membrane) + sodium(1+) (located in cytoplasmic side of plasma membrane) [PMID 12815043]
   occurs in: photoreceptor outer segment membrane (part of retinal cone cell) [GO_REF:0000024]
   part of: visual perception [PMID 10958649, PMID 11536077, PMID 15712225]
   small-molecule activator (+): 3',5'-cyclic GMP(1-)

2. G protein-coupled photoreceptor activity, enabled by OPN1MW [GO_REF:0000024]
   input: GNAT2 [GO_REF:0000024]
   occurs in: cone photoreceptor disc membrane (part of retinal cone cell) [PMID 20579627]
   part of: transducin-mediated opsin signaling pathway (part of absorption of visible light (part of visual perception)) [GO_REF:0000024]
   small-molecule activator (+): all-trans-retinal
   directly positively regulates (+) step 3 (GNAT2 G protein activity) [PMID 31097585]

3. G protein activity, enabled by GNAT2 [PMID 12077706]
   occurs in: cone photoreceptor disc membrane (part of retinal cone cell) [PMID 2534964]
   part of: transducin-mediated opsin signaling pathway (part of visual perception) [PMID 12077706]
   directly negatively regulates (-) step 4 (PDE6H enzyme inhibitor activity) [PMID 12077706]

4. enzyme inhibitor activity, enabled by PDE6H (part of membrane protein complex) [GO_REF:0000024]
   occurs in: cone photoreceptor disc membrane (part of retinal cone cell) [GO_REF:0000024]
   part of: transducin-mediated opsin signaling pathway (part of visual perception) [GO_REF:0000024]
   directly negatively regulates (-) step 5 (PDE6C 3',5'-cyclic-GMP phosphodiesterase activity) [GO_REF:0000024]

5. 3',5'-cyclic-GMP phosphodiesterase activity, enabled by PDE6C [PMID 21127010]
   3',5'-cyclic GMP(1-) => guanosine 5'-monophosphate(2-) [PMID 21127010]
   occurs in: cone photoreceptor disc membrane (part of retinal cone cell) [GO_REF:0000024]
   part of: transducin-mediated opsin signaling pathway (part of visual perception) [PMID 21127010]